Reactions recorded in ECMDB (Escherichia coli K-12 MG1655)

PGP(16:0/16:0) + Water + PGP(16:0/14:0) => PG(16:0/14:0) + Phosphate (PW_R004109)
PGP(16:0/16:0) + Water => PG(10:0/19:iso) + Phosphate (PW_R004148)
PGP(16:0/18:1(9Z)) + Water => PG(16:0/18:1(9Z)) + Phosphate (PW_R004257)
PGP(16:0/16:1(9Z)) + Water => PG(16:0/17:0cycw7c) + Phosphate (PW_R004259)
PGP(16:0/18:1(11Z)) + Water => PG(16:0/19:0cycw8c) + Phosphate (PW_R004261)
PGP(14:1(7Z)/14:1(7Z)) + Water => PG(14:0/16:1(9Z)) + Phosphate (PW_R004338)
PGP(16:0/18:0) + Water => PG(16:1(9Z)/17:0) + Phosphate (PW_R004358)
PGP(18:0/18:0) + Water => PG(16:1(9Z)/18:1(9Z)) + Phosphate (PW_R004361)
PGP(18:0/18:0) + Water => PG(16:1(9Z)/19:iso) + Phosphate (PW_R004488)
PGP(18:0/18:0) + Water => PE(16:1(9Z)/18:1(9Z)) + Phosphate (PW_R004516)
Water + 2-Hydroxy-2,4-pentadienoate <=> 4-Hydroxy-2-oxopentanoate (R02601; PMID 22102590, 21988831)
PGP(14:0/14:0) + Water => PG(16:1(9Z)/12:0(3-OH)) + Phosphate (PW_R004649)
PGP(14:0/14:0) + Water => PG(14:0(3-OH)/14:0) + Phosphate (PW_R004655)
PGP(18:1(9Z)/16:0) + Water => PG(18:1(9Z)/16:0) + Phosphate (PW_R004783)
PGP(18:1(9Z)/16:1(9Z)) + Water => PG(18:1(9Z)/16:1(9Z)) + Phosphate (PW_R004787)
PGP(16:1(9Z)/18:1(9Z)) + Water => PG(16:1(9Z)/18:1(9Z)) + Phosphate (PW_R004811)
PGP(18:1(9Z)/19:0cycv8c) + Water => PG(18:1(9Z)/19:0cycv8c) + Phosphate (PW_R005208)
PGP(19:0cycv8c/15:0cyclo) + Water => PG(19:0cycv8c/15:0cyclo) + Phosphate (PW_R005222)
PGP(19:0cycv8c/16:0) + Water => PG(19:0cycv8c/16:0) + Phosphate (PW_R005232)
PGP(19:0cycv8c/16:1(9Z)) + Water => PG(19:0cycv8c/16:1(9Z)) + Phosphate (PW_R005247)
4-Hydroxy-2-oxopentanoate => Acetaldehyde + Pyruvic acid (R00750; PMID 22102590, 21988831)
PGP(14:0/17:0cycw7c) + Water => PG(14:0/17:0cycw7c) + Phosphate (PW_R005256)
PGP(19:0cycv8c/18:1(9Z)) + Water => PG(19:0cycv8c/18:1(9Z)) + Phosphate (PW_R005261)
PGP(14:0/16:0) + Water => PG(14:0/16:0) + Phosphate (PW_R005264)
PGP(19:0cycv8c/14:0) + Water => PG(19:0cycv8c/14:0) + Phosphate (PW_R005272)
an L-1-phosphatidyl-glycerol  + an L-1-phosphatidylserine => Ethanolamine + a cardiolipin (PW_R003154)
an L-1-phosphatidyl-glycerol  + an L-1-phosphatidylethanolamine => a cardiolipin + Ethanolamine (PW_R003158)
PE(16:1(9Z)/14:0) + PS(16:1(9Z)/14:0) => a cardiolipin + Ethanolamine (PW_R003192)
PE(P-18:1(11Z)/16:1(9Z)) + PG(18:1(11Z)/16:1(9Z)) => Ethanolamine + a cardiolipin (PW_R003214)
PG(18:0/18:0) + PE(18:0/18:0) => CL(16:0/16:0/16:0/16:1(9Z)) + Ethanolamine (PW_R003744)
PG(18:2(9Z,12Z)/18:2(9Z,12Z)) + PE(22:5(7Z,10Z,13Z,16Z,19Z)/18:2(9Z,12Z)) => CL(22:5(7Z,10Z,13Z,16Z,19Z)/18:2(9Z,12Z)/18:2(9Z,12Z)/18:1(9Z)) + Ethanolamine (PW_R003807)
PE(18:1(9Z)/18:0) + PG(18:1(9Z)/18:1(9Z)) => Ethanolamine + CL(18:1(9Z)/18:1(9Z)/19:0cycv8c/18:1(9Z)) (PW_R003824)
PG(14:0(3-OH)/15:0) + PE(14:0/17:0cycw7c) => Ethanolamine + CL(14:0/15:0cyclo/14:0/17:0cycw7c) (PW_R003851)
PG(14:0/14:0) + PE(15:0/17:0cycw7c) => Ethanolamine + CL(14:0/15:0cyclo/17:0cycw7c/14:0) (PW_R003855)
PE(14:0/16:0) + PG(14:0/14:0) => Ethanolamine + CL(14:0/16:0/14:0/14:0) (PW_R003860)
PE(14:0/16:1(9Z)) + PG(14:0/16:0) => Ethanolamine + CL(14:0/16:0/14:0/16:1(9Z)) (PW_R003862)
PE(14:0/18:1(9Z)) + PG(14:0/16:0) => Ethanolamine + CL(14:0/16:0/14:0/18:1(9Z)) (PW_R003866)
PE(16:0/19:0cycw8c) + PG(14:0/14:0) => Ethanolamine + CL(14:0/16:0/14:0/19:0cycv8c) (PW_R003868)
PG(14:0/16:0) + PE(14:0/16:1(9Z)) => Ethanolamine + CL(14:0/16:0/16:1(9Z)/14:0) (PW_R003870)
PE(14:0/18:1(9Z)) + PG(14:0/16:0) => Ethanolamine + CL(14:0/16:0/18:1(9Z)/14:0) (PW_R003871)
PG(14:0/14:0) + PE(16:0/19:0cycw8c) => Ethanolamine + CL(14:0/16:0/19:0cycv8c/14:0) (PW_R003873)
PE(16:1(9Z)/16:1(9Z)) + PG(14:0/14:0) => CL(14:0/16:1(9Z)/14:0/16:1(9Z)) + Ethanolamine (PW_R003874)
PE(16:1(9Z)/18:1(9Z)) + PG(14:0/14:0) => Ethanolamine + CL(14:0/16:1(9Z)/14:0/18:1(9Z)) (PW_R003876)
PG(14:0/14:0) + PE(16:1(9Z)/19:iso) => Ethanolamine + CL(14:0/16:1(9Z)/14:0/19:0cycv8c) (PW_R003878)
PE(16:1(9Z)/18:1(9Z)) + PG(14:0/14:0) => Ethanolamine + CL(14:0/16:1(9Z)/18:1(9Z)/14:0) (PW_R003881)
PG(14:0/14:0) + PE(16:1(9Z)/19:iso) => Ethanolamine + CL(14:0/16:1(9Z)/19:0cycv8c/14:0) (PW_R003882)
PG(14:0/14:0) + PE(14:0/18:1(9Z)) => Ethanolamine + CL(14:0/18:1(9Z)/14:0/14:0) (PW_R003883)
PG(14:0/14:0) + PE(18:1(9Z)/18:1(9Z)) => Ethanolamine + CL(14:0/18:1(9Z)/14:0/18:1(9Z)) (PW_R003886)
PG(14:0/14:0) + PE(18:1(9Z)/19:iso) => Ethanolamine + CL(14:0/18:1(9Z)/14:0/19:0cycv8c) (PW_R003888)
PG(14:0/14:0) + PE(17:0/18:1(11Z)) => Ethanolamine + CL(14:0/18:1(9Z)/17:0cycw7c/14:0) (PW_R003890)
PG(14:0/14:0) + PE(18:1(9Z)/19:iso) => Ethanolamine + CL(14:0/18:1(9Z)/19:0cycv8c/14:0) (PW_R003891)
D-Glyceraldehyde + Hydrogen ion + NADH <=> Glycerol + NAD (PMID 21988831)
PG(14:0/14:0) + PE(17:0cycw7c/19:iso) => Ethanolamine + CL(14:0/19:0cycv8c/14:0/17:0cycw7c) (PW_R003892)
PG(14:0/14:0) + PE(19:0cycv8c/19:iso) => Ethanolamine + CL(14:0/19:0cycv8c/14:0/19:0cycv8c) (PW_R003894)
PG(14:0/14:0) + PE(17:0cycw7c/19:iso) => CL(14:0/19:0cycv8c/17:0cycw7c/14:0) + Ethanolamine (PW_R003896)
PE(15:0cyclo/19:iso) + PG(14:0/14:0) => Ethanolamine + CL(15:0cyclo/14:0/14:0/17:0cycw7c) (PW_R003897)
PG(16:1(9Z)/16:1(9Z)) + PE(15:0cyclo/14:0(3-OH)) => Ethanolamine + CL(15:0cyclo/14:0/16:1(9Z)/16:1(9Z)) (PW_R003899)
PG(15:0cyclo/14:0(3-OH)) + PE(14:0/17:0cycw7c) => CL(15:0cyclo/14:0/17:0cycw7c/14:0) + Ethanolamine (PW_R003902)
PE(17:0cycw7c/17:0cycw7c) + PG(15:0cyclo/14:0(3-OH)) => CL(15:0cyclo/14:0/17:0cycw7c/17:0cycw7c) + Ethanolamine (PW_R003904)
PG(15:0cyclo/14:0(3-OH)) + PE(18:1(9Z)/18:1(9Z)) => Ethanolamine + CL(15:0cyclo/14:0/18:1(9Z)/18:1(9Z)) (PW_R003906)